Automatic matches of the figure's words to Homo sapiens gene names (unchecked): PRKAR2A, CFTR, ADRB2, PRKACA, PRKAR1B, PRKAR1A, PRKAR2B, PRKACB, PRKACG

Caption: CFTR, NHERF1, and β2AR form a macromolecular complex together with signaling molecules at the apical surfaces of airway epithelia. G proteins can be associated with β2AR and protein kinase A (PKA) anchored to AKAP (ezrin) and is likely to be in the complex. Upon agonist activation of the receptor, adenylate cyclase is stimulated through the Gs pathway, leading to an increase in highly compartmentalized cAMP. This increased local concentration of cAMP leads to the activation of PKA, which is in close proximity to CFTR, resulting in a compartmentalized and specific signaling from β2AR to the CFTR channel. Phosphorylation disrupts the complex, leading to the receptor-based activation of CFTR.
Paper: CFTR Chloride Channel in the Apical Compartments: Spatiotemporal Coupling to its Interacting Partners. Chunying Li, et al. Integr Biol (Camb). ;2(4):161-177. PMC2989726, F4
Pathway figure: CFTR Chloride Channel in the Apical Compartments: Spatiotemporal Coupling to its Interacting Partners
